RHEA:39531: 3-oxo-(19Z,22Z,25Z,28Z,31Z)-tetratriacontapentaenoyl-CoA + NADPH + H(+) = (3R)-hydroxy-(19Z,22Z,25Z,28Z,31Z)-tetratriacontapentaenoyl-CoA + NADP(+)

Left side:
- 3-oxo-(19Z,22Z,25Z,28Z,31Z)-tetratriacontapentaenoyl-CoA [(19Z,22Z,25Z,28Z,31Z)-3-oxotetratriacontapentaenoyl-CoA(4−)]: CHEBI:74249; formula C55H86N7O18P3S, charge -4; SMILES CC/C=C\C/C=C\C/C=C\C/C=C\C/C=C\CCCCCCCCCCCCCCCC(=O)CC(=O)SCCNC(=O)CCNC(=O)[C@H](O)C(C)(C)COP(=O)([O-])OP(=O)([O-])OC[C@H]1O[C@@H](n2cnc3c(N)ncnc32)[C@H](O)[C@@H]1OP(=O)([O-])[O-]
- NADPH [NADPH(4−)]: CHEBI:57783; formula C21H26N7O17P3, charge -4; SMILES NC(=O)C1=CN([C@@H]2O[C@H](COP(=O)([O-])OP(=O)([O-])OC[C@H]3O[C@@H](n4cnc5c(N)ncnc54)[C@H](OP(=O)([O-])[O-])[C@@H]3O)[C@@H](O)[C@H]2O)C=CC1
- H(+) [hydron]: CHEBI:15378; formula H, charge 1; SMILES [H+]
Right side:
- (3R)-hydroxy-(19Z,22Z,25Z,28Z,31Z)-tetratriacontapentaenoyl-CoA [(3R,19Z,22Z,25Z,28Z,31Z)-3-hydroxytetratriacontapentaenoyl-CoA(4−)]: CHEBI:76475; formula C55H88N7O18P3S, charge -4; SMILES CC/C=C\C/C=C\C/C=C\C/C=C\C/C=C\CCCCCCCCCCCCCCC[C@@H](O)CC(=O)SCCNC(=O)CCNC(=O)[C@H](O)C(C)(C)COP(=O)([O-])OP(=O)([O-])OC[C@H]1O[C@@H](n2cnc3c(N)ncnc32)[C@H](O)[C@@H]1OP(=O)([O-])[O-]
- NADP(+) [NADP(3−)]: CHEBI:58349; formula C21H25N7O17P3, charge -3; SMILES NC(=O)c1ccc[n+]([C@@H]2O[C@H](COP(=O)([O-])OP(=O)([O-])OC[C@H]3O[C@@H](n4cnc5c(N)ncnc54)[C@H](OP(=O)([O-])[O-])[C@@H]3O)[C@@H](O)[C@H]2O)c1
Reaction SMILES (left to right): CC/C=C\C/C=C\C/C=C\C/C=C\C/C=C\CCCCCCCCCCCCCCCC(=O)CC(=O)SCCNC(=O)CCNC(=O)[C@H](O)C(C)(C)COP(=O)([O-])OP(=O)([O-])OC[C@H]1O[C@@H](N2C=NC3=C2N=CN=C3N)[C@H](O)[C@@H]1OP(=O)([O-])[O-].NC(=O)C1=CN([C@@H]2O[C@H](COP(=O)([O-])OP(=O)([O-])OC[C@H]3O[C@@H](N4C=NC5=C4N=CN=C5N)[C@H](OP(=O)([O-])[O-])[C@@H]3O)[C@@H](O)[C@H]2O)C=CC1.[H+]>>CC/C=C\C/C=C\C/C=C\C/C=C\C/C=C\CCCCCCCCCCCCCCC[C@@H](O)CC(=O)SCCNC(=O)CCNC(=O)[C@H](O)C(C)(C)COP(=O)([O-])OP(=O)([O-])OC[C@H]1O[C@@H](N2C=NC3=C2N=CN=C3N)[C@H](O)[C@@H]1OP(=O)([O-])[O-].NC(=O)C1=CC=C[N+]([C@@H]2O[C@H](COP(=O)([O-])OP(=O)([O-])OC[C@H]3O[C@@H](N4C=NC5=C4N=CN=C5N)[C@H](OP(=O)([O-])[O-])[C@@H]3O)[C@@H](O)[C@H]2O)=C1
Status: approved, chemically balanced.
Gene Ontology function: GO:0018454 acetoacetyl-CoA reductase activity
Specific form of: a very-long-chain (3R)-3-hydroxyacyl-CoA + NADP(+) = a very-long-chain 3-oxoacyl-CoA + NADPH + H(+) (RHEA:48680)

Literature: PMID:12482854
